MNXR110978: GTP 8,9-hydrolase (phosphate-forming)

Reaction: GTP (MNXM1103553) + 3 H2O (WATER) = 2 H(+) (MNXM1) + 2-amino-5-formylamino-6-(5-phospho-D-ribosylamino)pyrimidin-4(3H)-one (MNXM2470) + 2 phosphate (MNXM9)
Mass and charge balanced.
EC numbers: 3.5.4.29 (GTP cyclohydrolase IIa)

The same reaction in each source database:
- KEGG R07306 (GTP 8,9-hydrolase (phosphate-forming)): GTP + 3 H2O <=> 2-Amino-5-formylamino-6-(5-phospho-D-ribosylamino)pyrimidin-4(3H)-one + 2 Orthophosphate
- MetaCyc RXN-10055: GTP + 3 H2O => 2 H+ + 2-amino-5-formylamino-6-(5-phospho-D-ribosylamino)pyrimidin-4(3H)-one + 2 phosphate
- Rhea 22468: GTP + 3 H2O = 2-amino-5-formylamino-6-(5-phospho-D-ribosylamino)pyrimidin-4(3H)-one + 2 phosphate + 2 H(+)
- ModelSEED rxn05058 (GTP 8,9-hydrolase (phosphate-forming); GTP cyclohydrolase IIa; R07306): 3 H2O + GTP = 2 Phosphate + 3 H+ + 2-Amino-5-formylamino-6-(5-phosphoribosylamino)pyrimidin-4(3H)-one
